benzo(a)pyrene 7,8-oxide
Rattus norvegicus, Comparative Toxicogenomics Database, MeSH C023393

Interactions in context:
- CYP2C11 protein promotes the reaction [EPHX1 protein affects the hydrolysis of benzo(a)pyrene 7,8-oxide] (PMID 12051674)
